Acyl-CoA thioester hydrolase YbgC (ybgC, b0736, UniProt P0A8Z3); also called Acyl-CoA thioesterase

Organism: Escherichia coli K-12 MG1655
EC: 3.1.2.-
Location: Cell inner membrane; Peripheral membrane protein; Cytoplasmic side
General function: Involved in hydrolase activity
Specific function: Thioesterase that appears to be involved in phospholipid metabolism. Some specific acyl-ACPs could be physiological substrates. Displays acyl-CoA thioesterase activity on malonyl-CoA in vitro, catalyzing the hydrolysis of the thioester bond

Metabolites:
1,4-Dihydroxy-2-naphthoic acid; 1,4-Dihydroxy-2-naphthoyl-CoA; Coenzyme A; Hydrogen ion; Water

Gene Ontology:
Function: binding; catalytic activity; hydrolase activity; hydrolase activity, acting on ester bonds; protein binding; thiolester hydrolase activity

References:
PMID 9278503, PMID 10493123, PMID 16294310, PMID 16738553, PMID 15808744, PMID 8905232, PMID 3294803